MNXR133572: reaction in the MetaNetX namespace

Reaction: GDP-4-dehydro-alpha-D-rhamnose + L-glutamate = 2-oxoglutarate + GDP-4-keto-3,6-dideoxy-D-mannose + NH4(+)
Not balanced or not checked.
Compounds:
- GDP-4-dehydro-alpha-D-rhamnose (MNXM1104155; chebi:57964), C16H21N5O15P2, charge -2, SMILES C[C@H]1O[C@H](OP(=O)([O-])OP(=O)([O-])OC[C@H]2O[C@@H](N3C=NC4=C3N=C(N)NC4=O)[C@H](O)[C@@H]2O)[C@@H](O)[C@@H](O)C1=O
- L-glutamate (MNXM741173; chebi:29985), C5H8NO4, charge -1, SMILES [NH3+][C@@H](CCC(=O)[O-])C(=O)[O-]
- 2-oxoglutarate (MNXM1368744; chebi:16810), C5H4O5, charge -2, SMILES O=C([O-])CCC(=O)C(=O)[O-]
- GDP-4-keto-3,6-dideoxy-D-mannose (MNXM163813; sabiorkM:23059)
- NH4(+) (MNXM729302; chebi:28938), H4N, charge 1, SMILES [H][N+]([H])([H])[H]

The same reaction in each source database:
- SABIO-RK 7950: L-Glutamate + GDP-4-dehydro-D-rhamnose = NH3 + 2-Oxoglutarate + GDP-4-keto-3,6-dideoxy-D-mannose
